# araE

Organism: Bacillus subtilis 168
Source: DBTBS 4.1

Genes
Genes Synonyms Direction Genome position Function COG ID
araE yvbR - 3484072..3485466 COG2814G

Operon evidence: Northern blotting (1.7 kb transcript)
Reference: Sa Nogueira I & Ramos SS (1997), Genbank Y12105

Promoters

Binding factor Regulation Location Absolute position Binding seq.(cis-element) Experimental evidence
AraR Negative -6:+14 3485556..3485575 ATATTTGTACGTACTAATTA Sa Nogueira I & Ramos SS (1997): DB HM
Mota LJ, et al. (1999): FT
AraR Negative +36:+60 3485510..3485534 TAATATAAGTACGTACAATTGAAGG Sa Nogueira I & Ramos SS (1997): DB HM
Mota LJ, et al. (1999): FT
CcpA Negative +67:+80 3485490..3485503 TGAAAACGCTTTAC Inacio JM, et al. (2003): RG NB
SigA Promoter -39:+5 3485565..3485608 AACATTGACAGAAAATGCAAACAAGATTATTCTATATTTGTACG Sa Nogueira I & Ramos SS (1997): PE

Terminator

Terminator sequence Absolute position Position from stop codon Free energy [kcal/mol] Downstream of
TGAAACAGCCCTTTCTACGGGAAGGGCTGTTTATATTGGGATGC
     >>>>>>>>>>    <<<<<<<<<<
3484032..3484055
17..40
-19.8
araE
